Relations of Homo sapiens USP29 in Comparative Toxicogenomics Database, through Pathway Commons
This database curates links between chemicals and genes. Its gene-to-gene pairs are inferred by rule, often only because both genes are linked to the same chemical, so the cited papers may not show a direct effect.

USP29 has its expression controlled by PPARA [PMID 19710929].
USP29 is affected by 2,3,7,8-tetrachlorodibenzodioxine [PMID 21296121, 33387578]; 2-palmitoylglycerol [PMID 37199045]; benzo[a]pyrene [PMID 22316170, 27901495]; bisphenol F [PMID 31601247]; permethrin [PMID 37047231]; pirinixic acid [PMID 19710929]; valproic acid [PMID 29154799].